Pathway figure: Synthesis pathway of organosulfur compounds (OSCs) in Allium vegetables
Paper: Dietary Bioactive Diallyl Trisulfide in Cancer Prevention and Treatment. Michael T. Puccinelli, et al. Int J Mol Sci. 2017 Aug;18(8):1645. PMC5578035, F1
